Isopentenyl diphosphate biosynthesis via DXP pathway in Shewanella sp. (strain MR-7)

Class: Isoprenoid biosynthesis

Sub-pathway: isopentenyl diphosphate from 1-deoxy-D-xylulose 5-phosphate
Step 1 of 6: 1-deoxy-D-xylulose 5-phosphate reductoisomerase, gene dxr (Shewmr7_2702), UniProt Q0HT68, EC 1.1.1.267
  1-deoxy-D-xylulose 5-phosphate + NADPH + H(+) => 2-C-methyl-D-erythritol 4-phosphate + NADP(+) [RHEA:13717]
  Cofactors: Mg(2+), Mn(2+)
  Function: Catalyzes the NADPH-dependent rearrangement and reduction of 1-deoxy-D-xylulose-5-phosphate (DXP) to 2-C-methyl-D-erythritol 4-phosphate (MEP).
  Evidence for the pathway: by sequence model
Step 3 of 6: 4-diphosphocytidyl-2-C-methyl-D-erythritol kinase, gene ispE (Shewmr7_0794), UniProt Q0HYL1, EC 2.7.1.148
  4-CDP-2-C-methyl-D-erythritol + ATP = 4-CDP-2-C-methyl-D-erythritol 2-phosphate + ADP + H(+) [RHEA:18437]
  Function: Catalyzes the phosphorylation of the position 2 hydroxy group of 4-diphosphocytidyl-2C-methyl-D-erythritol.
  Evidence for the pathway: by sequence model
Step 4 of 6: 2-C-methyl-D-erythritol 2,4-cyclodiphosphate synthase, gene ispF (Shewmr7_1189), UniProt Q0HXG7, EC 4.6.1.12
  4-CDP-2-C-methyl-D-erythritol 2-phosphate = 2-C-methyl-D-erythritol 2,4-cyclic diphosphate + CMP [RHEA:23864]
  Cofactors: a divalent metal cation
  Function: Involved in the biosynthesis of isopentenyl diphosphate (IPP) and dimethylallyl diphosphate (DMAPP), two major building blocks of isoprenoid compounds. Catalyzes the conversion of 4-diphosphocytidyl-2-C-methyl-D-erythritol 2-phosphate (CDP-ME2P) to 2-C-methyl-D-erythritol 2,4-cyclodiphosphate (ME-CPP) with a corresponding release of cytidine 5-monophosphate (CMP).
  Evidence for the pathway: by sequence model
Step 5 of 6: 4-hydroxy-3-methylbut-2-en-1-yl diphosphate synthase (flavodoxin), gene ispG (Shewmr7_1299), UniProt Q0HX57, EC 1.17.7.3
  (2E)-4-hydroxy-3-methylbut-2-enyl diphosphate + oxidized [flavodoxin] + H2O + 2 H(+) = 2-C-methyl-D-erythritol 2,4-cyclic diphosphate + reduced [flavodoxin] [RHEA:43604]
  Cofactors: [4Fe-4S] cluster
  Evidence for the pathway: by sequence model
